# lysosomal acid phosphatase
KEGG ortholog K14410
Symbol: ACP2
EC: 3.1.3.2

Reactions catalysed
FMN + H2O <=> Riboflavin + Orthophosphate (R00548)

Pathways
Riboflavin metabolism (map00740)
Metabolic pathways (map01100)
Lysosome (map04142)

Diseases
Acid phosphatase deficiency (H01113)

Functional classification
Enzymes > 3. Hydrolases > 3.1  Acting on ester bonds > 3.1.3  Phosphoric-monoester hydrolases > 3.1.3.2  acid phosphatase

Genes in model organisms
Homo sapiens (human): ACP2, ACP3, ACP4
Mus musculus (house mouse): Acp2
Drosophila melanogaster (fruit fly): CG6656, Acph-1
Caenorhabditis elegans (nematode): pho-10, pho-11, C27A2.12, pho-12, pho-1, pho-13, F26C11.1, pho-14, pho-4
Rattus norvegicus (rat): Acp2
Danio rerio (zebrafish): acp2

Cross-references
GO: 0003993

References
Pohl S et al. Increased expression of lysosomal acid phosphatase in CLN3-defective cells and mouse brain tissue. J Neurochem 103:2177-88 (2007) doi:10.1111/j.1471-4159.2007.04920.x
